Reaction: L-sepiapterin + H(+) + NADPH = NADP(+) + L-erythro-7,8-dihydrobiopterin
Mass and charge balanced.
Compounds:
- L-sepiapterin (MNXM1002; chebi:194527), C9H11N5O3, charge 0, SMILES C[C@H](O)C(=O)C1=NC2=C(N=C(N)NC2=O)NC1
- H(+) (MNXM1; mnx:PROTON), H, charge 1, SMILES [H+]
- NADPH (MNXM738702; chebi:57783), C21H26N7O17P3, charge -4, SMILES NC(=O)C1=CN([C@@H]2O[C@H](COP(=O)([O-])OP(=O)([O-])OC[C@H]3O[C@@H](N4C=NC5=C4N=CN=C5N)[C@H](OP(=O)([O-])[O-])[C@@H]3O)[C@@H](O)[C@H]2O)C=CC1
- NADP(+) (MNXM5; chebi:58349), C21H25N7O17P3, charge -3, SMILES NC(=O)C1=CC=C[N+]([C@@H]2O[C@H](COP(=O)([O-])OP(=O)([O-])OC[C@H]3O[C@@H](N4C=NC5=C4N=CN=C5N)[C@H](OP(=O)([O-])[O-])[C@@H]3O)[C@@H](O)[C@H]2O)=C1
- L-erythro-7,8-dihydrobiopterin (MNXM723641; chebi:43029), C9H13N5O3, charge 0, SMILES C[C@H](O)[C@H](O)C1=NC2=C(NC1)NC(N)=NC2=O

The same reaction in each source database:
- KEGG: 7,8-Dihydrobiopterin + NADP+ <=> Sepiapterin + NADPH + H+
- MetaCyc: L-erythro-7,8-dihydrobiopterin + NADP+ <= sepiapterin + NADPH + H+
- Rhea: L-erythro-7,8-dihydrobiopterin + NADP(+) = L-sepiapterin + NADPH + H(+)
- ModelSEED: NADP + 7,8-Dihydrobiopterin = NADPH + H+ + Sepiapterin

Names: 7,8-dihydrobiopterin:NADP+ oxidoreductase; 7,8-Dihydrobiopterin:NADP+ oxidoreductase; R02975; SR; sepiapterin reductase (L-erythro-7,8-dihydrobiopterin forming).; sepiapterin reductase (L-erythro-7,8-dihydrobiopterin forming); carbonyl reductase (NADPH)
EC numbers: 1.1.1.153 (sepiapterin reductase (L-erythro-7,8-dihydrobiopterin forming)); 1.1.1.184 (carbonyl reductase (NADPH))
Source identifiers: KEGG R02975, MetaCyc SEPIAPTERIN-REDUCTASE-RXN, Rhea 18953, ModelSEED rxn02132
MetaNetX MNXR151995
